Kinase: Csnk1e (casein kinase 1, epsilon)
Species: Rattus norvegicus
Database: PhosphoSitePlus kinase-substrate dataset
Notation: residue and position, then seven residues on each side, with modifiable residues in lower case

Substrates (1):
- Ppp1r1b (protein phosphatase 1, regulatory (inhibitor) subunit 1B): S137 EEDEEEDsQAEVLKG in DARPP-32 (in vivo); T34 MIRRRRPtPALLFRV in DARPP-32 (in vivo)
